Reaction: 6alpha,8beta-Dihydroxygermacra-1(10),4,11(13)-trien-12-oate <=> Eupatolide + H2O
KEGG reaction R12268

## Equation
6alpha,8beta-Dihydroxygermacra-1(10),4,11(13)-trien-12-oate <=> Eupatolide + H2O

## Compounds
H2O (C00001, H2O)
Eupatolide (C09440, C15H20O3)
6alpha,8beta-Dihydroxygermacra-1(10),4,11(13)-trien-12-oate (C22050, C15H22O4)

## Enzymes
eupatolide synthase (EC 1.14.14.169)

## Comment
spontaneous
the second step of two-step reaction (see R12270, R12267+R12268)
